# Actin thin filament, length regulation
KEGG network element N01819, Homo sapiens
Type: Reference

Definition
(TMOD,LMOD) == (ACTA/C+TPM+(NEB,NEBL)) == CAPZ == Z-disc

Steps
1. (TMOD,LMOD) (((TMOD1, TMOD2, TMOD3, TMOD4), (LMOD1, LMOD2, LMOD3))) forms a complex with (ACTA/C+TPM+(NEB,NEBL)) ((ACTA1, ACTC1)+(TPM1, TPM2, TPM3)+(NEB, NEBL)).
2. (ACTA/C+TPM+(NEB,NEBL)) forms a complex with CAPZ ((CAPZA1, CAPZA2, CAPZA3)+CAPZB).
3. CAPZ forms a complex with Z-disc.

Genes
TMOD1; tropomodulin 1 (GeneID 7111)
TMOD2; tropomodulin 2 (GeneID 29767)
TMOD3; tropomodulin 3 (GeneID 29766)
TMOD4; tropomodulin 4 (GeneID 29765)
LMOD1; leiomodin 1 (GeneID 25802)
LMOD2; leiomodin 2 (GeneID 442721)
LMOD3; leiomodin 3 (GeneID 56203)
ACTA1; actin alpha 1, skeletal muscle (GeneID 58)
ACTC1; actin alpha cardiac muscle 1 (GeneID 70)
TPM1; tropomyosin 1 (GeneID 7168)
TPM2; tropomyosin 2 (GeneID 7169)
TPM3; tropomyosin 3 (GeneID 7170)
NEB; nebulin (GeneID 4703)
NEBL; nebulette (GeneID 10529)
CAPZA1; capping actin protein of muscle Z-line subunit alpha 1 (GeneID 829)
CAPZA2; capping actin protein of muscle Z-line subunit alpha 2 (GeneID 830)
CAPZA3; capping actin protein of muscle Z-line subunit alpha 3 (GeneID 93661)
CAPZB; capping actin protein of muscle Z-line subunit beta (GeneID 832)

Network maps
Cytoskeleton in muscle cells (nt06539)

Pathways
Cytoskeleton in muscle cells (hsa04820)

References
Gokhin DS and Fowler VM. Tropomodulin capping of actin filaments in striated muscle development and physiology. J Biomed Biotechnol 2011:103069 (2011) doi:10.1155/2011/103069
Sarantitis I et al. The cytoskeleton of the cardiac muscle cell. Hellenic J Cardiol 53:367-79 (2012)
Smith LR et al. Systems analysis of biological networks in skeletal muscle function. Wiley Interdiscip Rev Syst Biol Med 5:55-71 (2013) doi:10.1002/wsbm.1197
